Tetrahydrofolate interconversion in Prochlorococcus marinus (strain SARG / CCMP1375 / SS120)

Class: One-carbon metabolism

Member: Bifunctional protein FolD, gene folD (Pro_1130), UniProt Q7TVA3, EC 1.5.1.5, 3.5.4.9
  (6R)-5,10-methylene-5,6,7,8-tetrahydrofolate + NADP(+) = (6R)-5,10-methenyltetrahydrofolate + NADPH [RHEA:22812]
  (6R)-5,10-methenyltetrahydrofolate + H2O = (6R)-10-formyltetrahydrofolate + H(+) [RHEA:23700]
  Function: Catalyzes the oxidation of 5,10-methylenetetrahydrofolate to 5,10-methenyltetrahydrofolate and then the hydrolysis of 5,10-methenyltetrahydrofolate to 10-formyltetrahydrofolate.
  Evidence for the pathway: by sequence model
Member: Serine hydroxymethyltransferase, gene glyA (Pro_0290), UniProt Q7VDS8, EC 2.1.2.1
  (6R)-5,10-methylene-5,6,7,8-tetrahydrofolate + glycine + H2O = (6S)-5,6,7,8-tetrahydrofolate + L-serine [RHEA:15481]
  Cofactors: pyridoxal 5'-phosphate
  Location: Cytoplasm
  Function: Catalyzes the reversible interconversion of serine and glycine with tetrahydrofolate (THF) serving as the one-carbon carrier. This reaction serves as the major source of one-carbon groups required for the biosynthesis of purines, thymidylate, methionine, and other important biomolecules. Also exhibits THF-independent aldolase activity toward beta-hydroxyamino acids, producing glycine and aldehydes, via a retro-aldol mechanism.
  Evidence for the pathway: by sequence model
